Disease: Huntington disease-like syndrome
KEGG disease H01243
Category: Neurodegenerative disease

Huntington disease (HD), which is caused by a triplet-repeat expansion in the IT15 gene (also known as huntingtin or HD), accounts for about 90% of cases of chorea of genetic etiology. In recent years, several other distinct genetic disorders have been identified that can present with a clinical picture indistinguishable from HD, termed HD-like (HDL) syndromes. So far, four genes associated with HDL syndromes have been identified, including the prion protein gene (HDL1), the junctophilin 3 gene (HDL2) and, the gene encoding the TATA box-binding protein (HDL4).

Genes:
  (HDL1) PRNP (prion protein (Kanno blood group))
  (HDL2) JPH3 (junctophilin 3)
  (HDL4) TBP (TATA-box binding protein)

Pathways:
  Basal transcription factors (hsa03022)

Parent group:
  Core neuroacanthocytosis syndromes

Classification:
  Human diseases in ICD-11 classification > 08 Diseases of the nervous system > Movement disorders > 8A01  Choreiform disorders

Cross-references:
  ICD-11: 8A01.11
  MeSH: C580174
  OMIM: 603218 606438 607136

References:
  Schneider SA et al. The Huntington's disease-like syndromes: what to consider in patients with a negative Huntington's disease gene test. Nat Clin Pract Neurol 3:517-25 (2007) doi:10.1038/ncpneuro0606
  Wild EJ et al. Huntington's disease phenocopies are clinically and genetically heterogeneous. Mov Disord 23:716-20 (2008) doi:10.1002/mds.21915
  Laplanche JL et al. Prominent psychiatric features and early onset in an inherited prion disease with a new insertional mutation in the prion protein gene. Brain 122 ( Pt 12):2375-86 (1999) PMID:10581230 [HDL1]
  Holmes SE et al. A repeat expansion in the gene encoding junctophilin-3 is associated with Huntington disease-like 2. Nat Genet 29:377-8 (2001) PMID:11694876 [HDL2]
  Stevanin G et al. Huntington's disease-like phenotype due to trinucleotide repeat expansions in the TBP and JPH3 genes. Brain 126:1599-603 (2003) PMID:12805114 [HDL4]
